Reaction: (S)-linalool + NADP(+) = H(+) + NADPH + Phellandral
Mass and charge balanced.

The same reaction in each source database:
- ModelSEED: NADP + (+)-Linalool = NADPH + H+ + 4-isopropylcyclohexenecarbaldehyde

Names: alcohol dehydrogenase [NAD(P)+]; ALCOHOL-DEHYDROGENASE-NADP+-RXN.c.metaexp.CPD-12467_CPD-8997_NADP_NADPH; alcohol dehydrogenase [NAD(P)]; alcohol:NAD(P)+ oxidoreductase; aldehyde reductase (NADPH/NADH); retinal reductase; alcohol dehydrogenase [NAD(P)(+)]
EC numbers: 1.1.1.71 (alcohol dehydrogenase [NAD(P)(+)])
Source identifiers: ModelSEED rxn35910
MetaNetX MNXR181246
